S-(N,N-diethylaminoethyl) isobutyl methylphosphothiolate
Homo sapiens, Comparative Toxicogenomics Database, MeSH C451779

S-(N,N-diethylaminoethyl) isobutyl methylphosphothiolate binds to protein:
- DDC, GAD1, GAD2, HDC (PMID 35151785)

S-(N,N-diethylaminoethyl) isobutyl methylphosphothiolate results in decreased activity of protein:
- ACHE (PMID 18555982)
- BCHE (PMID 19428953)

S-(N,N-diethylaminoethyl) isobutyl methylphosphothiolate metabolite results in decreased activity of protein:
- BCHE (PMID 17698511)

Interactions in context:
- asoxime chloride affects the reaction [S-(N,N-diethylaminoethyl) isobutyl methylphosphothiolate results in decreased activity of ACHE protein] (PMID 25451328)
- asoxime chloride inhibits the reaction [S-(N,N-diethylaminoethyl) isobutyl methylphosphothiolate results in decreased activity of ACHE protein] (PMID 18555982, 20433814, 38763347)
- HLo 7 affects the reaction [S-(N,N-diethylaminoethyl) isobutyl methylphosphothiolate results in decreased activity of ACHE protein] (PMID 25451328)
- HLo 7 inhibits the reaction [S-(N,N-diethylaminoethyl) isobutyl methylphosphothiolate results in decreased activity of ACHE protein] (PMID 18555982)
- N,N'-monomethylenebis(pyridiniumaldoxime) affects the reaction [S-(N,N-diethylaminoethyl) isobutyl methylphosphothiolate results in decreased activity of ACHE protein] (PMID 25451328)
- N,N'-monomethylenebis(pyridiniumaldoxime) inhibits the reaction [S-(N,N-diethylaminoethyl) isobutyl methylphosphothiolate results in decreased activity of ACHE protein] (PMID 18555982, 20433814, 20888357)
- Pralidoxime Compounds inhibits the reaction [S-(N,N-diethylaminoethyl) isobutyl methylphosphothiolate results in decreased activity of ACHE protein] (PMID 18555982)
- pralidoxime inhibits the reaction [S-(N,N-diethylaminoethyl) isobutyl methylphosphothiolate results in decreased activity of ACHE protein] (PMID 20433814, 25451328)
- S-(N,N-diethylaminoethyl) isobutyl methylphosphothiolate binds to [DDC protein binds to Pyridoxal Phosphate] (PMID 35151785)
- S-(N,N-diethylaminoethyl) isobutyl methylphosphothiolate binds to [GAD1 protein binds to Pyridoxal Phosphate] (PMID 35151785)
- S-(N,N-diethylaminoethyl) isobutyl methylphosphothiolate binds to [GAD2 protein binds to Pyridoxal Phosphate] (PMID 35151785)
- S-(N,N-diethylaminoethyl) isobutyl methylphosphothiolate binds to [HDC protein binds to Pyridoxal Phosphate] (PMID 35151785)
- PON1 protein results in increased hydrolysis of S-(N,N-diethylaminoethyl) isobutyl methylphosphothiolate (PMID 20176005)
